C5a-C8y:O5a+*-*+C8y:C1b+C2b-C1b+C8x; C6a-C8y:O6a+*-*+C8y:C2c+O6a-C8y+O1a
KEGG reaction class RC01140 (atom-type changes at the reaction centre, the different atoms and the matched atoms)

Substrate-product pairs:
- 3-Ethylcatechol / 2-Hydroxy-6-oxo-octa-2,4-dienoate
- 3-(2,3-Dihydroxyphenyl)propanoate / 2-Hydroxy-6-oxonona-2,4-diene-1,9-dioate

Reactions:
- 3-Ethylcatechol + Oxygen <=> 2-Hydroxy-6-oxo-octa-2,4-dienoate + H+ (R05416)
- 3-(2,3-Dihydroxyphenyl)propanoate + Oxygen <=> 2-Hydroxy-6-oxonona-2,4-diene-1,9-dioate (R04376)

Pathways:
- Phenylalanine metabolism (rn00360)
- Ethylbenzene degradation (rn00642)
- Metabolic pathways (rn01100)
- Microbial metabolism in diverse environments (rn01120)
- Degradation of aromatic compounds (rn01220)

Orthologs:
- 2,3-dihydroxyphenylpropionate 1,2-dioxygenase [EC:1.13.11.16] (K05713)
- 2,3-dihydroxyethylbenzene 1,2-dioxygenase [EC:1.13.11.-] (K14751)
